Category: Cytosol;Flagellar centriole;Mid piece;Principal piece
Organism: Homo sapiens
Source: HPA subcellular, main location

Members (3):
- CBLN1, CBLN2, CBLN4